1,5-anhydro-D-fructose dehydratase
Rhea reaction RHEA:15725

Enzyme classification: EC 4.2.1.111, 1,5-anhydro-D-fructose dehydratase
Equation: 1,5-anhydro-D-fructose = ascopyrone M + H2O
Participants:
- 1,5-anhydro-D-fructose: CHEBI:16715; formula C6H10O5, charge 0; SMILES O=C1CO[C@H](CO)[C@@H](O)[C@@H]1O
- ascopyrone M: CHEBI:50070; formula C6H8O4, charge 0; SMILES O=C1CO[C@H](CO)C=C1O
- H2O [water]: CHEBI:15377; formula H2O, charge 0; SMILES O
Reaction SMILES (left to right): O=C1CO[C@H](CO)[C@@H](O)[C@@H]1O>>O=C1CO[C@H](CO)C=C1O.[H]O[H]
Status: approved, chemically balanced.
Gene Ontology function: GO:0033992 1,5-anhydro-D-fructose dehydratase activity
Cross-references: MetaCyc 4.2.1.111-RXN; KEGG R09694
Comment: RHEA:15725 part of RHEA:12100

Enzymes curated in Swiss-Prot (1 proteins, 1 organisms):
- Phanerodontia chrysosporium (White-rot fungus) (Sporotrichum pruinosum): Aldos-2-ulose dehydratase (P84193; physiological direction left-to-right; experimental; PMID:15716041)

Literature: PMID:15110094, PMID:16822618, PMID:15716041
